# L1CAM
Organism: Homo sapiens

Complexes listed under this subunit:
1. ERBB3-SPG1 complex: ERBB3, L1CAM [CORUM; PMID 22815787]